MNXR161280: Phospholipid: diacylglycerol acyltransferase (16:1(9Z)/20:5(5Z,8Z,11Z,14Z,17Z)/18:3(6Z,9Z,12Z))

Reaction: 1,2-Diacyl-sn-glycerol(16:1(9Z)/20:5(5Z,8Z,11Z,14Z,17Z)) (MNXM1091529) + Phosphatidylcholine(18:2(9Z,12Z)/18:3(6Z,9Z,12Z)) (MNXM1093784) = 1-18:2(9Z,12Z)-2-lysophosphatidylcholine (MNXM1091653) + Triacylglycerol (16:1(9Z)/20:5(5Z,8Z,11Z,14Z,17Z)/18:3(6Z,9Z,12Z)) (MNXM1094208)
Not balanced or not checked.
Compounds:
- 1,2-Diacyl-sn-glycerol(16:1(9Z)/20:5(5Z,8Z,11Z,14Z,17Z)) (MNXM1091529; biggM:12dgr1619Z205n3)
- Phosphatidylcholine(18:2(9Z,12Z)/18:3(6Z,9Z,12Z)) (MNXM1093784; biggM:pc182n6183n6)
- 1-18:2(9Z,12Z)-2-lysophosphatidylcholine (MNXM1091653; biggM:1agpc182)
- Triacylglycerol (16:1(9Z)/20:5(5Z,8Z,11Z,14Z,17Z)/18:3(6Z,9Z,12Z)) (MNXM1094208; biggM:tag1619Z205n3183n6)

The same reaction in each source database:
- BiGG PLDAGAT_HDE_EPA_GLNA_PC_5_c (Phospholipid: diacylglycerol acyltransferase (16:1(9Z)/20:5(5Z,8Z,11Z,14Z,17Z)/18:3(6Z,9Z,12Z))): 1-18:2(9Z,12Z)-2-lysophosphatidylcholine + Triacylglycerol (16:1(9Z)/20:5(5Z,8Z,11Z,14Z,17Z)/18:3(6Z,9Z,12Z)) = 1,2-Diacyl-sn-glycerol(16:1(9Z)/20:5(5Z,8Z,11Z,14Z,17Z)) + Phosphatidylcholine(18:2(9Z,12Z)/18:3(6Z,9Z,12Z))
